Pathway: glycerophospholipid metabolism
Organism: Escherichia coli O17:K52:H18 (strain UMN026 / ExPEC)

Class: Membrane lipid metabolism

Member: Glycerol-3-phosphate dehydrogenase [NAD(P)+], gene gpsA (ECUMN_4125), UniProt B7NER5, EC 1.1.1.94
  dihydroxyacetone phosphate + NADH + H(+) => sn-glycerol 3-phosphate + NAD(+) [RHEA:11092]
  dihydroxyacetone phosphate + NADPH + H(+) => sn-glycerol 3-phosphate + NADP(+) [RHEA:11096]
  Location: Cytoplasm
  Function: Catalyzes the reduction of the glycolytic intermediate dihydroxyacetone phosphate (DHAP) to sn-glycerol 3-phosphate (G3P), the key precursor for phospholipid synthesis.
  Evidence for the pathway: by sequence model
